Organism: Homo sapiens
Source: DisGeNet, disease

Members (4):
COQ6, LZTR1, NF2, SMARCB1

Category: Neurofibromatosis, Type 3, mixed central and peripheral